MNXR130042: alcohol dehydrogenase (NADP(+))

Reaction: 2-Chlorobenzaldehyde (MNXM165883) + H(+) (MNXM1) + NADPH (MNXM738702) = compound 0041489 (MNXM165884) + NADP(+) (MNXM5)
Mass and charge balanced.
Compounds:
- 2-Chlorobenzaldehyde (MNXM165883; envipathM:d817c31c-d879-44c8-913d-2963d42f8203/compound/eca1edc2-a051-439c-8d05-10484c4449de), C7H5ClO, charge 0, SMILES O=CC1=C(Cl)C=CC=C1
- H(+) (MNXM1; mnx:PROTON), H, charge 1, SMILES [H+]
- NADPH (MNXM738702; chebi:57783), C21H26N7O17P3, charge -4, SMILES NC(=O)C1=CN([C@@H]2O[C@H](COP(=O)([O-])OP(=O)([O-])OC[C@H]3O[C@@H](N4C=NC5=C4N=CN=C5N)[C@H](OP(=O)([O-])[O-])[C@@H]3O)[C@@H](O)[C@H]2O)C=CC1
- compound 0041489 (MNXM165884; envipathM:650babc9-9d68-4b73-9332-11972ca26f7b/compound/d52735e1-445d-4ab3-9f92-9225bade0a3e), C7H7ClO, charge 0, SMILES OCC1=C(Cl)C=CC=C1
- NADP(+) (MNXM5; chebi:58349), C21H25N7O17P3, charge -3, SMILES NC(=O)C1=CC=C[N+]([C@@H]2O[C@H](COP(=O)([O-])OP(=O)([O-])OC[C@H]3O[C@@H](N4C=NC5=C4N=CN=C5N)[C@H](OP(=O)([O-])[O-])[C@@H]3O)[C@@H](O)[C@H]2O)=C1
EC numbers: 1.1.1.2 (alcohol dehydrogenase (NADP(+))); 1.1.1.21 (aldose reductase)

The same reaction in each source database:
- SABIO-RK 10787: H+ + NADPH + 2-Chlorobenzaldehyde = NADP+ + 2-Chlorobenzyl alcohol
